MNXR167479: reaction in the MetaNetX namespace

Reaction: (9Z)-octadecenoate + H(+) + 2-octadecanoylglycerol = 1-(9Z-octadecenoyl)-2-octadecanoyl-sn-glycerol + H2O
Mass and charge balanced.
Compounds:
- (9Z)-octadecenoate (MNXM1364393; chebi:30823), C18H33O2, charge -1, SMILES CCCCCCCC/C=C\CCCCCCCC(=O)[O-]
- H(+) (MNXM1; mnx:PROTON), H, charge 1, SMILES [H+]
- 2-octadecanoylglycerol (MNXM62011; chebi:75456), C21H42O4, charge 0, SMILES CCCCCCCCCCCCCCCCCC(=O)OC(CO)CO
- 1-(9Z-octadecenoyl)-2-octadecanoyl-sn-glycerol (MNXM49576; chebi:75448), C39H74O5, charge 0, SMILES CCCCCCCC/C=C\CCCCCCCC(=O)OC[C@H](CO)OC(=O)CCCCCCCCCCCCCCCCC
- H2O (WATER; mnx:WATER), H2O, charge 0, SMILES [H]O[H]

The same reaction in each source database:
- Rhea 38519: 1-(9Z-octadecenoyl)-2-octadecanoyl-sn-glycerol + H2O = 2-octadecanoylglycerol + (9Z)-octadecenoate + H(+)
